Caption: Riboflavin biosynthetic pathway in archaea.
Paper: Identification and Characterization of an Archaeon-Specific Riboflavin Kinase . Zahra Mashhadi, et al. J Bacteriol. 2008 Apr;190(7):2615-2618. PMC2293203, F1
Pathway figure: Riboflavin biosynthetic pathway in archaea
